# TIMP2
Organism: Homo sapiens

Complexes listed under this subunit:
- MMP2 x2, TIMP2 x2 [PDB, hu.MAP3; PDB:1gxd]